Reaction: ATP + N-((R)-Pantothenoyl)-L-cysteine <-> ADP + (R)-4'-Phosphopantothenoyl-L-cysteine (SABIO-RK)